A compound

## Properties
Formula: C27H46N7O18P3S
Exact mass: 881.1833
Mol weight: 881.68

## Reactions
this compound + NAD+ <=> 3-Oxohexanoyl-CoA + NADH + H+ (R04748, EC 1.1.1.211, 1.1.1.35)
this compound <=> trans-Hex-2-enoyl-CoA + H2O (R04749, EC 4.2.1.17, 4.2.1.74)

## Pathways
Fatty acid elongation (map00062)
Fatty acid degradation (map00071)
Metabolic pathways (map01100)
Fatty acid metabolism (map01212)

## Modules
Fatty acid elongation in mitochondria (M00085)
beta-Oxidation (M00087)

## Classification
Lipids > FA  Fatty acyls > FA07 Fatty esters > FA0705 Fatty acyl CoAs

The compound described above: (S)-Hydroxyhexanoyl-CoA
KEGG compound C05268
Also called: (S)-3-Hydroxyhexanoyl-CoA

## Cross-references
PubChem: 7655
ChEBI: 28276
LIPIDMAPS: LMFA07050156
PDB-CCD: 3H9[PDBj]
NIKKAJI: J2.755.104A
